1,1,1-Trichloro-2,2-bis-(4'-chlorophenyl)ethane (DDT) degradation pathway (EAWAG Biocatalysis/Biodegradation Database)

1,1,1-Trichloro-2,2-bis-(4'-chlorophenyl)ethane (DDT), the first of the chlorinated organic insecticides, is a widely distributed and persistent xenobiotic contaminant in the environment. DDT is not metabolized very rapidly by animals; instead, it is deposited and stored in the fatty tissues. The biological half-life of DDT is about eight years; that is, it takes about eight years for an animal to metabolize half of the amount it assimilates. If ingestion continues at a steady rate, DDT builds up within the animal over time. Despite being banned in the United States, DDT continues to be widely used in many developing nations. This page shows only its aerobic pathway. The anaerobic degradation of DDT is documented elsewhere in the UM-BBD.
The chemical structure of DDT, including aromatic and alicyclic moieties, offers a variety of possibilities for biochemical attack. Several aerobic pathways for DDT metabolism in different organisms were suggested ( Quensen JF 3rd, et al. 1998, Hay AG, et al. 1998, Nadeau LJ, et al. 1994). Compounds in brackets were not identified but postulated based on other studies, such as those of the Biphenyl Pathway.
The steps labeled A, B, C, D, E are mutiple steps whose intermediates are not identified yet. All descriptions as follows were proposed based on other similar experiments. In A, DDE is attacked by a dioxygenase at the ortho and meta positions. Such an attack would give rise to a 2,3-dihydrodiol-DDE intermediate. In B and D, 2-(4'-Chlorophenyl)-3,3-dichloropropenoate may proceed via decarboxylation to yield 1,1-dichloro-(4'-chlorophenyl)ethane. The latter will undergo oxidation of the aliphatic side chain to yield 1,1-dichloro-(4'-chlorophenyl)ethanol which is further oxidized to yield 4-Chloroacetophenone. The terminal methyl group of 1,1-dichloro-(4'-chlorophenyl)ethane may also undergo oxidation to yield phenylacetic acid. In C, the transformation of 4-Chloroacetophenone to 4-Chlorobenzaldehyde may be via complete oxidation and subsequent decarboxylation of the terminal methyl group. In E, the ring-cleavage product would be further degraded to either a C-6- or C-5-chlorinated acid, depending on where the hydrolytic cleavage takes place.
Organisms known to start this pathway: Pseudomonas acidovorans M3GY; Ralstonia eutropha A5.

Reactions in order from the starting compound:
1. 1,1,1-Trichloro-2,2-bis-(4'-chlorophenyl)ethane (DDT) (Clc1ccc(cc1)C(c1ccc(Cl)cc1)C(Cl)(Cl)Cl) => 1,1-Dichloro-2,2-bis(4'-chlorophenyl)ethylene (DDE) (ClC(Cl)=C(c1ccc(Cl)cc1)c1ccc(Cl)cc1) + HCl; catalysed by DDT dehydrochlorinase (EC 4.5.1.1); rule bt0275: 1-Chlorinated-2,2-bis-(4'-chlorophenyl)ethane derivative to bis-(4'-Chlorophenyl)ethylene derivative; reference: Hay AG, Focht DD. Appl Environ Microbiol (1998) 64(6): 2141-6.
2. 1,1,1-Trichloro-2,2-bis-(4'-chlorophenyl)ethane (DDT) (Clc1ccc(cc1)C(c1ccc(Cl)cc1)C(Cl)(Cl)Cl) + O2 + 2H+ + 2e- => cis-2,3-Dihydrodiol DDT (O[C@H]1[C@@H](O)C(=CC=C1Cl)C(c1ccc(Cl)cc1)C(Cl)(Cl)Cl); catalysed by DDT 2,3-dioxygenase (EC 1.14.12.-); rule bt0367: vic-unsubstituted Aromatic to vic-Dihydrodihydroxyaromatic; reference: Nadeau LJ, Menn FM, Breen A, Sayler GS. Appl Environ Microbiol (1994) 60(1): 51-5.
3. 1,1-Dichloro-2,2-bis(4'-chlorophenyl)ethylene (DDE) (ClC(Cl)=C(c1ccc(Cl)cc1)c1ccc(Cl)cc1) + H+ + 2e- => 1-Chloro-2,2-bis(4'-chlorophenyl)ethylene (DDMU) (ClC=C(c1ccc(Cl)cc1)c1ccc(Cl)cc1) + Cl-; catalysed by DDE reductive dehalogenase (EC 1.97.1.-); rule bt0029: organoHalide to RH; reference: Quensen JF 3rd, Mueller SA, Jain MK, Tiedje JM. Science (1998) 280(5364): 722-4.
4. 1,1-Dichloro-2,2-bis(4'-chlorophenyl)ethylene (DDE) (ClC(Cl)=C(c1ccc(Cl)cc1)c1ccc(Cl)cc1) + O2 => 1,1-Dichloro-2-(dihydroxy-4'-chorophenyl)-2-(4'-chlorophenyl)ethylene (Oc1c(Cl)ccc(C(=C(Cl)Cl)c2ccc(Cl)cc2)c1O); catalysed by no enzyme named; rule bt0005: vic-unsubstituted Aromatic to vic-Dihydroxyaromatic; reference: Hay AG, Focht DD. Appl Environ Microbiol (1998) 64(6): 2141-6.
5. cis-2,3-Dihydrodiol DDT (O[C@H]1[C@@H](O)C(=CC=C1Cl)C(c1ccc(Cl)cc1)C(Cl)(Cl)Cl) + NAD(P)+ => 2,3-Dihydroxy DDT (Oc1c(Cl)ccc(C(c2ccc(Cl)cc2)C(Cl)(Cl)Cl)c1O) + NAD(P)H; catalysed by cis-2,3-dihydrodiol DDT dehydrogenase (EC 1.3.1.-); rule bt0255: vic-Dihydrodihydroxyaromatic to vic-Dihydroxyaromatic; reference: Nadeau LJ, Menn FM, Breen A, Sayler GS. Appl Environ Microbiol (1994) 60(1): 51-5.
6. 1,1-Dichloro-2-(dihydroxy-4'-chorophenyl)-2-(4'-chlorophenyl)ethylene (Oc1c(Cl)ccc(C(=C(Cl)Cl)c2ccc(Cl)cc2)c1O) + O2 => 6-Oxo-2-hydroxy-7-(4'-chlorophenyl)-3,8,8-trichloroocta-2Z,4Z,7-trienoate (O\C(C([O-])=O)=C(/Cl)\C=C/C(=O)C(=C(Cl)Cl)c1ccc(Cl)cc1); catalysed by 1,1-dichloro-2-(dihydroxy-4-chlorophenyl)-(4-chlorophenyl)ethylene 1,2-dioxygenase (EC 1.13.11.-); rule bt0008: vic-Dihydroxybenzenoid to extradiol ring cleavage; reference: Hay AG, Focht DD. Appl Environ Microbiol (1998) 64(6): 2141-6.
7. 2,3-Dihydroxy DDT (Oc1c(Cl)ccc(C(c2ccc(Cl)cc2)C(Cl)(Cl)Cl)c1O) + O2 => 6-Oxo-2-hydroxy-7-(4'-chlorophenyl)-3,8,8,8-tetrachloroocta-2Z,4Z-dienoate (O\C(C([O-])=O)=C(/Cl)\C=C/C(=O)C(c1ccc(Cl)cc1)C(Cl)(Cl)Cl); catalysed by 2,3-dihydroxy DDT 1,2-dioxygenase (EC 1.13.11.-); rule bt0008: vic-Dihydroxybenzenoid to extradiol ring cleavage; reference: Nadeau LJ, Menn FM, Breen A, Sayler GS. Appl Environ Microbiol (1994) 60(1): 51-5.
8. 6-Oxo-2-hydroxy-7-(4'-chlorophenyl)-3,8,8-trichloroocta-2Z,4Z,7-trienoate (O\C(C([O-])=O)=C(/Cl)\C=C/C(=O)C(=C(Cl)Cl)c1ccc(Cl)cc1) + H2O => 2-(4'-Chlorophenyl)-3,3-dichloropropenoate ([O-]C(=O)C(=C(Cl)Cl)c1ccc(Cl)cc1) + cis-2-Hydroxy-3-chloropenta-2,4-dienone (O\C(C([O-])=O)=C(/Cl)C=C) + H+; catalysed by 6-oxo-2-hydroxy-7-(4'-chlorophenyl)-3,8,8-trichloroocta-2E,4E,7-trienoate hydrolase (EC 3.7.1.-); rule bt0040: 1-Aldo/keto-2,4-diene-5-ol to Carboxylate + 1-ene-4-one; reference: Hay AG, Focht DD. Appl Environ Microbiol (1998) 64(6): 2141-6.
9. 6-Oxo-2-hydroxy-7-(4'-chlorophenyl)-3,8,8,8-tetrachloroocta-2Z,4Z-dienoate (O\C(C([O-])=O)=C(/Cl)\C=C/C(=O)C(c1ccc(Cl)cc1)C(Cl)(Cl)Cl) => 4-Chlorobenzoate ([O-]C(=O)c1ccc(Cl)cc1); catalysed by no enzyme named; reference: Nadeau LJ, Menn FM, Breen A, Sayler GS. Appl Environ Microbiol (1994) 60(1): 51-5.
10. 2-(4'-Chlorophenyl)-3,3-dichloropropenoate ([O-]C(=O)C(=C(Cl)Cl)c1ccc(Cl)cc1) => 4-Chloroacetophenone (CC(=O)c1ccc(Cl)cc1); catalysed by no enzyme named; reference: Hay AG, Focht DD. Appl Environ Microbiol (1998) 64(6): 2141-6.
11. 2-(4'-Chlorophenyl)-3,3-dichloropropenoate ([O-]C(=O)C(=C(Cl)Cl)c1ccc(Cl)cc1) => 4-Chlorophenylacetate ([O-]C(=O)Cc1ccc(Cl)cc1); catalysed by no enzyme named; reference: Hay AG, Focht DD. Appl Environ Microbiol (1998) 64(6): 2141-6.
12. 4-Chloroacetophenone (CC(=O)c1ccc(Cl)cc1) => 4-Chlorobenzaldehyde (Clc1ccc(C=O)cc1); catalysed by no enzyme named; reference: Hay AG, Focht DD. Appl Environ Microbiol (1998) 64(6): 2141-6.
13. 4-Chlorobenzaldehyde (Clc1ccc(C=O)cc1) + H2O => 4-Chlorobenzoate ([O-]C(=O)c1ccc(Cl)cc1) + 2H+ + 2e-; catalysed by 4-chlorobenzaldehyde oxidase (EC 1.2.-.-); rule bt0003: Aldehyde to Carboxylate; reference: Hay AG, Focht DD. Appl Environ Microbiol (1998) 64(6): 2141-6.
Shares reactions with the pathways: 1,1,1-Trichloro-2,2-bis-(4'-chlorophenyl)ethane (DDT) (anaerobic).

Text map:
             1,1,1-Trichloro-2,2-                        1,1,1-Trichloro-2,2-
            bis(4'-chlorophenyl)ethane                 bis(4'-chlorophenyl)ethane
                      (DDT)                                       (DDT)
              Microbial Consortium                       Ralstonia eutropha A5
                        |                                           |
                        |           from the                        |
  DDT dehydrochlorinase |  +--- Anaerobic Pathway                   | DDT 2,3-dioxygenase
                        |  |                                        |
                        V  V                                        |
                 1,1-Dichloro-2,2-                                  V
               bis(4'-chlorophenyl)-                    [cis-2,3-Dihydrodiol DDT]
                  ethylene (DDE)                                    |
                         |                                          |
    Microbial Consortium | Pseudomonas acidovorans M3GY             |
            +------------+------------+                             | cis-2,3-dihydrodiol
   DDE de-  |                         V A                           | DDT dehydrogenase
halogenase  |                         |                             |
            |                         |                             |
            V                         V                             |
   1-Chloro-2,2-bis-           1,1-Dichloro-2-                      V
  (4'-chlorophenyl)-    (dihydroxy-4'-chlorophenyl)-       [2,3-Dihydroxy DDT]
    ethylene (DDMU)      2-(4-chlorophenyl)ethylene                 |
            |                         |                             |
            |                         | 1,1-dichloro-2-(dihy-       |
            |                         | droxy-4'-chlorophenyl)-     | 2,3-dihydroxy DDT
            |                         | 2-(4'-chlorophenyl)-        | 1,2-dioxygenase
            V                         | ethylene 1,2-dioxygenase    |
         to the                       |                             |
    Anaerobic Pathway                 V                             V
                              6-Oxo-2-hydroxy-              6-Oxo-2-hydroxy-
                            7-(4'-chlorophenyl)-          7-(4'-chlorophenyl)-
                            3,8,8-trichloroocta-        3,8,8,8-tetrachloroocta-
                              2Z,4Z,7-trienoate              2Z,4Z-dienoate
                                      |                             |
                                      | 6-oxo-2-hydroxy-7-(4'-      |
                                      | chlorophenyl)-3,8,8-        |
                                      | trichloroocta-2Z,4Z,7-      |
                                      | trienoate hydrolase         |
                                      |                             |
                                      V                             V E
                          2-(4'-Chlorophenyl)-3,3-                  |
            +--------------  dichloropropenoate                     |
            |                         |                             |
            |                         |                             |
            V D                       V B                           |
            |                         |                             V
            |                         |             +---->  4-Chlorobenzoate
            V                         V             |               |
    4-Chlorophenyl-         4-Chloroacetophenone    |               |
         acetate                      |             | 4-chloro-     |
            |                         |             | benzaldehyde  |
            |                         V C           | dehydrogenase |
            |                         |             |               |
            |                         |             |               V
            V                         V             |            to the
          to the             4-Chlorobenzaldehyde --+      2,4-Dichlorobenzoate
    L-Tyrosine Pathway                                           Pathway